Relations of Homo sapiens FAM136BP in Comparative Toxicogenomics Database, through Pathway Commons

FAM136BP is affected by temozolomide [PMID 31758290].